# phagosome membrane
Organism: Homo sapiens
Source: Ramilowski location, location

Members (22):
1. RAB11A, RAB11B, RAB11FIP1, RAB14, RAB20, RAB22A, RAB23, RAB31, RAB32, RAB38, RAB39A, RAB43, RAB7A, RAB7B, RAB8A, RAB8B, RAB9A, RAB9B, RILP, TLR1, TLR6, VAMP7